Pathway figure: Oral-Intestinal Microbiota in Colorectal Cancer: Inflammation and Immunosuppression
Paper: Oral-Intestinal Microbiota in Colorectal Cancer: Inflammation and Immunosuppression. Sisi Mo, et al. J Inflamm Res. 2022;15:747-759. PMC8824753, F2
Automatic matches of the figure's words to Homo sapiens gene names (unchecked): TLR4, MYD88, NLRP3, PANX1, AIM2, IL1B, IL13, TIGIT, S100A9, CEACAM1

Caption: Oral-intestinal microbes induce inflammation and help create an immunosuppressive environment, which are beneficial to CRC tumorigenesis. After colonization of the gut, F. nucleatum activates the NF-κB cascade pathway through TLR4 to increase expression levels of MiR-21 and inflammatory cytokines. P. gingivalis activates P2X7R, allowing the panX-1 hole to open and microbial molecules to flow in. Subsequently, P. gingivalis activates NF-κB through TLR4 to increase pro-IL-1β transcription levels, and that recruit tumor-infiltrating myeloid cells, and activate NLPR3 and AIM2 inflammasome to promote maturation of pro-IL-1β into IL-1β, causing an inflammatory microenvironment conducive to CRC progression. Moreover, F. nucleatum promotes the polarization of M2- Mφ dependent on TLR4, which involves the IL-6/P-STAT3/C-MYC and TLR4/NF-κB/S100A9 cascade signaling pathway. P. gingivalis also has weak M2- Mφ polarization. M2- Mφ polarization inhibits anti-tumor immunity. F. nucleatum binds TIGIT and CEACAM1 on T cells and NK cells to inhibit secretion of IFN-γ and CD107a degranulation, thus creating an immunosuppressive microenvironment.
